A compound

Properties
  Formula: C5H12O5
  Exact mass: 152.0685
  Mol weight: 152.15

Reactions
  this compound + NADP+ <=> D-Xylose + NADPH + H+ (R01431, EC 1.1.1.21, 1.1.1.307)
  this compound + NAD+ <=> D-Xylulose + NADH + H+ (R01896, EC 1.1.1.14, 1.1.1.9)
  this compound + NADP+ <=> L-Xylulose + NADPH + H+ (R01904, EC 1.1.1.10)
  ATP + this compound <=> ADP + Xylitol 5-phosphate (R02136, EC 2.7.1.122)
  this compound + NAD+ <=> L-Xylulose + NADH + H+ (R05831, EC 1.1.1.15)
  this compound + Oxygen <=> D-Xylose + Hydrogen peroxide (R07152, EC 1.1.3.41)
  this compound + NAD+ <=> D-Xylose + NADH + H+ (R09477, EC 1.1.1.307, 1.1.1.430)

Pathways
  Pentose and glucuronate interconversions (map00040)
  Metabolic pathways (map01100)
  ABC transporters (map02010)

Modules
  Glucuronate pathway (uronate pathway) (M00014)

Classification
  Compounds with biological roles > Carbohydrates > Monosaccharides > Sugar alcohols

The compound described above: Xylitol
KEGG compound C00379

Comment
  Same as: D00061

Cross-references
  CAS: 87-99-0
  PubChem: 3669
  ChEBI: 17151
  PDB-CCD: XYL[PDBj]
  J-GLOBAL: J3.905E
